Caption: Vascular endothelial growth factor (VEGF) binds to the VEGF receptor, a receptor tyrosine kinase, leading to receptor dimerization and subsequent auto phosphorylation of the receptor complex. The phosphorylated receptor then interacts with a variety of cytoplasmic signaling molecules, leading to signal transduction and eventually angiogenesis. Examples of clinical drugs () that inhibit the pathway are shown. PI3K, phosphoinositide-3-kinase; AKT, protein kinase B; mTOR, mechanistic target of rapamycin; MEK, MAPK/ERK kinase; ERK, extracellular signal-regulated kinase.
Paper: Tumor Neovascularization and Developments in Therapeutics. Yuki Katayama, et al. Cancers (Basel). 2019 Mar;11(3):316. PMC6468754, Figure 2
Pathway figure: Vascular endothelial growth factor (VEGF) binds to the VEGF receptor, a receptor tyrosine kinase, leading to receptor dimerization and subsequent auto phosphorylation of the receptor complex
